A human gene variant entry

Variations:
* mutations; OmimVar: 126060

Networks:
* Folate metabolism (nt06038)

Diseases:
* Dihydrofolate reductase deficiency (H01197)

This variant is DHFR deficiency.
KEGG variant 1719v1, Homo sapiens
Type: Loss of function
Gene: DHFR  dihydrofolate reductase

References:
* Banka S et al. Identification and characterization of an inborn error of metabolism caused by dihydrofolate reductase deficiency. Am J Hum Genet 88:216-25 (2011) doi:10.1016/j.ajhg.2011.01.004
